Candidate Homo sapiens genes, from OCR of the figure and alias matching: NOD1, DEFB4A, SON, CTSD

Caption: H. pylori infection and host antimicrobial response. H. pylori attach to host cells surface via bacterial outer membrane proteins (OMPs such as BabA, SabA, OipA, et al.) interacting with ligands (Lewis et al. blood group antigen) on cell surface. Once attached, the bacterial type IV secretion system (T4SS) delivers a variety of virulence factors into host cell. The translocated CagA is phosphorylated by c-Src and c-Abl on the inner face of plasma membrane, leading to the change of numerous cellular signaling pathways. Specifically, CagA can activate mTORC1 to enhance cathelicidin/LL-37 expression. Meanwhile, T4SS-dependent internalization of bacterial peptidoglycan (PG) can activate NOD1 pathway to induce hBD-2/β-defensin expression. The attached bacteria induce cellular endocytosis wherein they are surrounded by the double-membrane structure autophagosome. The autophagosome would then fuse with lysosome to form autolysosome, resulting in bacteria degradation by lysosomal hydrolytic enzymes. However, H. pylori could secrete cytotoxin VacA to impair autophagic flux and lysosomal function by inhibiting TRPML1-mediated outflow of Ca2+ on lysosome and suppressing the activity of cathepsin D (CTSD), respectively. Bacterial products can bind to TLRs (Toll-like receptors) to activate NF-κB signaling, resulting in induction of NOX and iNOS and subsequent ROS and RNS generation to kill H. pylori. The autophagosome membrane-located NOX and iNOS are also involved in the clearance of intracellular H. pylori. Nevertheless, H. pylori could produce SOD and catalase to attenuate ROS damage. Moreover, the release of bacterial arginase can eliminate RNS to protect H. pylori.
Paper: Host Cell Antimicrobial Responses against Helicobacter pylori Infection: From Biological Aspects to Therapeutic Strategies. Judeng Zeng, et al. Int J Mol Sci. 2022 Sep;23(18):10941. PMC9504325, F1
Pathway figure: Host Cell Antimicrobial Responses against Helicobacter pylori Infection: From Biological Aspects to Therapeutic Strategies
